Pathway figure: Metabolic Reprogramming in Cancer Cells: Emerging Molecular Mechanisms and Novel Therapeutic Approaches
Paper: Metabolic Reprogramming in Cancer Cells: Emerging Molecular Mechanisms and Novel Therapeutic Approaches. Carla Navarro, et al. Pharmaceutics. 2022 Jun;14(6):1303. PMC9227908, F1
Candidate Homo sapiens genes, from OCR of the figure and alias matching: LDHA, MYC, TIGAR, G6PD, KRAS, RPIA
Candidate Mus musculus genes, from OCR of the figure and alias matching: Ldha, Myc, Tigar, Hk, H20, Kras, Rpia

Caption: Carbohydrate metabolism and mediators of metabolic reprogramming. Cancer cells must acquire a greater amount of nutrients, especially glucose. One of the mediators is HIF-1, which increases glucose uptake through the induction of GLUT-1, GLUT-4 and GLUT-1; simultaneosly, it can also be stimulated by TGF-β through the PI3K/AKT/mTOR pathway. Other important mediators are p53 that plays a protective role against ROS. GLUT, glucose transporters; Glu-6-P, glucose 6-phosphate; Fru-6-P, fructose 6-bisphosphate; Fru-1,6-P, fructose 1,6-bisphosphate; Fru-2,6-P, fructose 2,6-bisphosphate; GA-3-P, glyceraldehyde 3-phosphate; PEP, phosphoenolpyruvate; HK, hexokinase; TGFB, transforming growth factor beta; PFK1, phosphofructokinase 1; PKM2, pyruvate kinase M2; LDHA, lactate dehydrogenase A; G6PD, glucose-6-phosphate dehydrogenase; 6-PGL, 6-phosphogluconolactonase; NADP+, nicotinamide adenine dinucleotide phosphate; NADPH, reduced form of NADP; GSSG, glutathione disulfide; GSH, glutathione; H2O2, hydrogen peroxide; TIGAR, Tp53-induced glycolysis and apoptosis regulator; FGF, fibroblast growth factor; HIF-1, hypoxia-inducible factor 1; PPP, pentose phosphate pathway; KRAS, Kirsten-ras; RPIA, ribose-5 phosphate isomerase; MYC, proto-oncogene; Ribulose-5-P, ribulose 5-phosphate; Ribose-5-P, ribose 5-phosphate; SGLT1/2, sodium-glucose cotransporter-1/2.
